GCKR: innate immunity interactions
Curated in InnateDB. Organism: Homo sapiens.

GCKR physically interacts with TRAF2 (physical interaction). gst pull down, kidney cell line, PMID 12591926; pull down, PMID 12591926